Source: MetaCyc pathway diagram

Processes:
1. H2O + all-trans-lycopene => rhodopin
   catalysed by: CruF
2. rhodopin => 1'-hydroxy-γ-carotene
   catalysed by: CruA
3. 1'-hydroxy-γ-carotene + 2 an oxidized ferredoxin [iron-sulfur] cluster => myxocoxanthin + 2 H+ + 2 a reduced ferredoxin [iron-sulfur] cluster
4. O2 + myxocoxanthin + 2 a reduced ferredoxin [iron-sulfur] cluster + 2 H+ => H2O + 2 an oxidized ferredoxin [iron-sulfur] cluster + plectaniaxanthin
5. O2 + plectaniaxanthin + H+ + NAD(P)H => myxol + NAD(P)+ + H2O
   catalysed by: CrtR
6. GDP-β-L-fucose + myxol => H+ + myxol-2' fucoside + GDP
   catalysed by: CruG

Pathway name: myxol-2' fucoside biosynthesis

Identifier: PWY-6279
